Metabolic pathway from glucose to astaxanthin in X
Development of a multi-gene expression system in Xanthophyllomyces dendrorhous. Kiyotaka Y Hara, et al. Microb Cell Fact. 2014;13:175. PMC4264253, F1

Metabolic pathway from glucose to astaxanthin in X. dendrorhous . The pathway consists of the glycolytic pathway and mevalonate, terpene, β-carotene and astaxanthin synthetic pathways. IPP, isopentenyl-pyrophosphate; DMAPP, dimethylallyl diphosphate; GPP, geranyl diphosphate; FPP, farnesyl-diphosphate; GGPP, geranylgeranyl-diphosphate; AcaT, acetoacetyl-CoA thiolase; HmgS, HMG-CoA synthase; HmgR, HMG-CoA reductase; CrtE, geranylgeranyl-diphosphate synthase; CrtS, astaxanthin synthase. IPP and DMAPP are the isoprenoid building blocks and prenyltransferases generate GPP, FPP and GGPP, the common precursors of monoterpenoids (C10), sesquiterpenoids (C15) and diterpenoids (C20), respectively. Carotenoids (C40) such as astaxanthin are constructed by condensation of two molecules of GGPP.
